MNXR157041: Modeling: exchange reaction, photon absorption (520nm-540nm)

Reaction: Photon (520nm-540nm) (MNXM1093986) [side 1] = Photon (520nm-540nm) (MNXM1093986) [side 2]
Mass and charge balanced. Transport between compartments.
Compounds:
- Photon (520nm-540nm) (MNXM1093986; biggM:photon530)

The same reaction in each source database:
- BiGG EX_photon530_e (Modeling: exchange reaction, photon absorption (520nm-540nm)): Photon (520nm-540nm) [model boundary] = Photon (520nm-540nm) [extracellular]
